EC 2.7.1.85: beta-glucoside kinase

Reaction catalysed:
- D-cellobiose + ATP = 6-phospho-beta-D-glucosyl-(1->4)-D-glucose + ADP + H(+)
Comments:
- Phosphorylates a number of beta-D-glucosides.
- GTP, CTP, ITP and UTP can also act as donors.
Class: Transferases (EC 2.-.-.-) > Transferring phosphorus-containing groups (EC 2.7.-.-) > Phosphotransferases with an alcohol group as acceptor (EC 2.7.1.-)
Rhea reactions: D-cellobiose + ATP = 6-phospho-beta-D-glucosyl-(1->4)-D-glucose + ADP + H(+) (RHEA:21944)

Swiss-Prot proteins (3 in 3 organisms):
- Klebsiella pneumoniae: bglK (Q93LQ8)
- Listeria innocua serovar 6a (strain ATCC BAA-680 / CLIP 11262): bglK (Q926Y3)
- Listeria monocytogenes serovar 1/2a (strain ATCC BAA-679 / EGD-e): bglK (Q8Y3R9)
